Organism: Cyanidium caldarium (Red alga)

Member: Succinate dehydrogenase cytochrome b560 subunit, gene SDH3, UniProt P48935
  Cofactors: heme
  Location: Mitochondrion inner membrane; Multi-pass membrane protein
  Function: Membrane-anchoring subunit of succinate dehydrogenase (SDH) that is involved in complex II of the mitochondrial electron transport chain and is responsible for transferring electrons from succinate to ubiquinone (coenzyme Q).

Sub-pathway: fumarate from succinate (eukaryal route)
Step 1 of 1: Succinate dehydrogenase [ubiquinone] iron-sulfur subunit, gene SDH2, UniProt P48933, EC 1.3.5.1
  a quinone + succinate = fumarate + a quinol [RHEA:40523]
  Cofactors: [2Fe-2S] cluster, [3Fe-4S] cluster, [4Fe-4S] cluster
  Location: Mitochondrion inner membrane; Peripheral membrane protein; Matrix side
  Function: Iron-sulfur protein (IP) subunit of succinate dehydrogenase (SDH) that is involved in complex II of the mitochondrial electron transport chain and is responsible for transferring electrons from succinate to ubiquinone (coenzyme Q).

Pathway: tricarboxylic acid cycle (carbohydrate metabolism) in Cyanidium caldarium (Red alga).
